Cyanidin 3-O-sophoroside (cpd15022) in ModelSEED biochemistry

formula C27H30O16, charge 0, mass 609.0; SMILES [O-]c1cc(O)cc2[o+]c(-c3ccc(O)c(O)c3)c(O[C@@H]3O[C@H](CO)[C@@H](O)[C@H](O)[C@H]3O[C@@H]3O[C@H](CO)[C@@H](O)[C@H](O)[C@H]3O)cc12; InChIKey SXYMMDGPXYVCER-WGNLCONDSA-N

KEGG C16306; MetaCyc CPD-7842

Formed in:
- UDP-glucose + Cyanidin 3-O-glucoside <=> UDP + H+ + Cyanidin 3-O-sophoroside (rxn07668, EC 2.4.1.-)
- Cyanidin 3-O-glucoside + UDP-GLUCOSE <=> UDP + H+ + Cyanidin 3-O-sophoroside (rxn24664, EC 2.4.1.-)